Functional link between the BMP system and GnRH-induced FSH transcription
Interaction between gonadotropin-releasing hormone and bone morphogenetic protein-6 and -7 signaling in LβT2 gonadotrope cells. Masaya Takeda, et al. Mol Cell Endocrinol. ;348(1):147-154. PMC3719407, F4

A functional link between the BMP system and GnRH-induced FSH transcription. BMP-6 and GnRH mutually augment FSHβ transcription in LβT2 cells. GnRH activates FSHβ transcription by activating the ERK pathway, which is negatively regulated by BMP-7. GnRH also provides a feedback inhibition of BMP-Smad signaling by suppressing Smad1/5/8, in part via increasing Smad6/7 expression, and reducing endogenous BMP-7 expression. There is a functional link between GnRH action and the BMP system for regulating FSHβ transcription in gonadotrope cells.

Text mining of the figure suggests these Homo sapiens genes: BMP6, BMP7, SMAD5, SMAD1, SMAD6, SMAD7, FSHB
